Lipoprotein biosynthesis (diacylglyceryl transfer) in Gloeobacter violaceus (strain ATCC 29082 / PCC 7421)

Class: Protein modification

Member: Phosphatidylglycerol--prolipoprotein diacylglyceryl transferase, gene lgt (gll4393), UniProt Q7ND43, EC 2.5.1.145
  L-cysteinyl-[prolipoprotein] + a 1,2-diacyl-sn-glycero-3-phospho-(1'-sn-glycerol) = an S-1,2-diacyl-sn-glyceryl-L-cysteinyl-[prolipoprotein] + sn-glycerol 1-phosphate + H(+) [RHEA:56712]
  Location: Cell inner membrane; Multi-pass membrane protein
  Evidence for the pathway: by sequence model
